Candidate Homo sapiens genes, from OCR of the figure and alias matching: GRB2, TSC1, TSC2, GSK3B, RHEB, CDK6, CDK4, AR
Candidate Mus musculus genes, from OCR of the figure and alias matching: ras, Grb2, Tsc1, oh, Tsc2, Gsk3b, Rheb, Cdk6, Cdk4, Ar

Caption: Extensive cross-talk exists between mitogenic signaling pathways and the CDK4/6 pathway in cancer cells. First, mitogenic signaling increases cyclin D1 levels to increase CDK4/6 activity via several mechanisms (red arrows): (a) PI3K pathway signaling reduces cyclin D1 turnover via GSK3β; (b) Ras pathway signaling promotes an ERK-dependent upregulation of transcription factors that drive cyclin D gene expression; (c) mTORC1 increases cyclin D protein translation; (d) CCND1 transcription is increased directly by activated ER (breast cancer) and AR (prostate cancer). In addition, these pathways also interact via their convergence on TSC2 and thus mTORCl: (a) ART, ERK, and p90RSK each directly phosphorylate TSC2 to activate mTORCl; (b) cyclin D-CDK4/6 also bind to and probably phosphorylate TSC2 to increase mTORCl activity (dashed line).Rationale for synergistic combination therapy regimens: CDK4/6 inhibitors limit cell proliferation by reducing RB phosphorylation, but can also partially suppress TSC2 phosphorylation. Co-inhibiting the PI3K and/or Ras pathway not only reduces cyclin D1 levels (further enforcing RB activation), but also increases the suppression of TSC2 phosphorylation, maximizing mTORCl inhibition. Collectively, combined activation of RB and inhibition of mTORCl inhibition potently blocks progression of cells into S phase.
Paper: CDK4/6 inhibition in cancer: beyond cell cycle arrest. Shom Goel, et al. Trends Cell Biol. 2018 Nov;28(11):911-925. PMC6689321, F3
Pathway figure: Cross-talk between the CDK4/6 and mitogenic signaling pathways in cancer
